Reaction: UDPglucuronate + 2-Hydroxyestradiol <-> UDP + 2-Hydroxyestradiol O-glucuronide (SABIO-RK)

Homo sapiens: glucuronosyltransferase (EC 2.4.1.17).
  - 2-Hydroxyestradiol + UDPglucuronate => UDP + 2-Hydroxyestradiol O-glucuronide; recombinant; pH 7.4, 37 °C; concentration(2-Hydroxyestradiol) 5e-08 to 0.0002 M, concentration(UDPglucuronate) 0.002 M, Km(2-Hydroxyestradiol) 2.1e-05 M, Vmax 5.267e-09 mol s^-1 g^-1
Homo sapiens: glucuronosyltransferase (EC 2.4.1.17), UGT2B7 (P16662). Source: Glucuronidation of catechol estrogens by expressed human UDP-glucuronosyltransferases (UGTs) 1A1, 1A3, and 2B7 (PMID 9848110).
  - 2-Hydroxyestradiol + UDPglucuronate => 2-Hydroxyestradiol O-glucuronide + UDP; tissue liver; recombinant; pH 7.4, 37 °C; concentration(UDPglucuronate) 0.002 M, Vmax 1.1e-09 mol s^-1 g^-1, Km(2-Hydroxyestradiol) 1.4e-05 M, concentration(2-Hydroxyestradiol) 5e-08 to 0.00015 M
  - UDPglucuronate + 2-Hydroxyestradiol => 2-Hydroxyestradiol O-glucuronide + UDP; tissue liver; recombinant; pH 7.4, 37 °C; Vmax 1.017e-09 mol s^-1 g^-1, concentration(UDPglucuronate) 0.002 M, Km(2-Hydroxyestradiol) 1.2e-05 M, concentration(2-Hydroxyestradiol) 5e-08 to 0.00015 M
Homo sapiens: glucuronosyltransferase (EC 2.4.1.17), UGT1A1 (P22309). Source: Glucuronidation of catechol estrogens by expressed human UDP-glucuronosyltransferases (UGTs) 1A1, 1A3, and 2B7 (PMID 9848110).
  - 2-Hydroxyestradiol + UDPglucuronate => UDP + 2-Hydroxyestradiol O-glucuronide; tissue liver; recombinant; pH 7.4, 37 °C; Km(2-Hydroxyestradiol) 2.7e-05 M, concentration(2-Hydroxyestradiol) 5e-08 to 0.0002 M, concentration(UDPglucuronate) 0.002 M, Vmax 8.983e-09 mol s^-1 g^-1
  - 2-Hydroxyestradiol + UDPglucuronate => 2-Hydroxyestradiol O-glucuronide + UDP; tissue liver; recombinant; pH 7.4, 37 °C; Vmax 8.65e-09 mol s^-1 g^-1, concentration(UDPglucuronate) 0.002 M, concentration(2-Hydroxyestradiol) 5e-08 to 0.0002 M, Km(2-Hydroxyestradiol) 2.3e-05 M
  - 2-Hydroxyestradiol + UDPglucuronate => UDP + 2-Hydroxyestradiol O-glucuronide; tissue liver; inhibited by Flunitrazepam; rate law Competitive inhibition; recombinant; pH 7.4, 37 °C; Ki(Flunitrazepam) 0.000402 M, concentration(Flunitrazepam) 0 to 0.0002 M
Homo sapiens: glucuronosyltransferase (EC 2.4.1.17), UGT1A3 (P35503). Source: Glucuronidation of catechol estrogens by expressed human UDP-glucuronosyltransferases (UGTs) 1A1, 1A3, and 2B7 (PMID 9848110).
  - 2-Hydroxyestradiol + UDPglucuronate => UDP + 2-Hydroxyestradiol O-glucuronide; tissue liver; recombinant; pH 7.4, 37 °C; concentration(2-Hydroxyestradiol) 5e-08 to 0.0002 M, concentration(UDPglucuronate) 0.002 M, Vmax 6.883e-09 mol s^-1 g^-1, Km(2-Hydroxyestradiol) 2.6e-05 M
  - UDPglucuronate + 2-Hydroxyestradiol => 2-Hydroxyestradiol O-glucuronide + UDP; tissue liver; inhibited by Flunitrazepam; rate law Competitive inhibition; recombinant; pH 7.4, 37 °C; Ki(Flunitrazepam) 3e-05 M, concentration(Flunitrazepam) 0 to 0.0002 M